Pathway figure: A model for defective huntingtin-mediated cofilin rod stress response leading to activation of TG2
Paper: Mutant huntingtin causes defective actin remodeling during stress: defining a new role for transglutaminase 2 in neurodegenerative disease. Lise Munsie, et al. Hum Mol Genet. 2011 May 15;20(10):1937-1951. PMC3080606, F7
Automatic matches of the figure's words to Homo sapiens gene names (unchecked): ACTC1, ACTA1, HTT, ACTG2, ACTA2, ACTG1, ACTB

Caption: A model for defective huntingtin-mediated cofilin rod stress response leading to activation of TG2. The grey arrow pathway highlights normal huntingtin stress response by releasing from the ER, entering the nucleus and binding cofilin–actin rods, then exiting the nucleus upon stress relief. With mutant huntingtin present, the dashed arrow pathways show a defect in huntingtin stress response, resulting in less nuclear activity and persistent rods. Back in the cytoplasm, the black arrow pathways highlight elevated calcium due to a defective ER, which results in aberrant TG2 activation and cross-linking of cofilin–actin in both the nucleus and cytoplasm. Defective actin remodeling critically affects neurons at the level of dendritic and synaptic dysfunction, as well as exocytosis activity in peripheral cells.
